Innate immune responses in allotransplantation
The Innate Immune System in Allograft Rejection and Tolerance. David F. LaRosa, et al. J Immunol. ;178(12):7503-7509. PMC2840045, F1

Innate immune responses in allotransplantation. Soon after solid organ transplantation, Ag-independent insults to the allograft caused by organ procurement and ischemia/reperfusion injury promote immunogenicity via danger signals that lead to the activation of donor-derived APCs. The direct pathway of allorecognition is depicted in which “passenger” DCs undergo functional maturation in response to danger-associated molecules and then traffic to the T cell areas in recipient lymphoid tissue. Thus, naive alloreactive T cells become stimulated, transition to effectors, and engage the graft directly. Other cells of the innate immune system, such as neutrophils, macrophages, and NK cells, rapidly infiltrate the allograft in response to inflammatory signals and promote further injury either by their own proinflammatory mechanisms or by supporting the activity of alloreactive T cells.

Possible Homo sapiens genes, matched automatically to the figure's text: HMGB1, TLR2, TLR4
